# Salivary mucous cells
Organism: Homo sapiens
Source: PanglaoDB, cell type

Members (12):
1. CNN1, KRT14, KRT17, MUCL1, MYH11, OPRPN, P02815, P18761, PIP, Q6JHY2, Q6PZE0, THBS1